Mitochondrial succinyl-CoA synthetase complex
Organism: Saccharomyces cerevisiae S288C
Complex Portal accession: CPX-1379
Also called: Succinyl-CoA synthetase complex; Succinyl-CoA ligase; Succinate-CoA ligase [ADP-forming] complex

Catalyzes the nucleotide-dependent conversion of succinyl-CoA to succinate and ATP. This enzyme functions in the tricarboxylic acid (TCA) cycle

Properties: LSC1 contains the binding sites for coenzyme A and phosphate.

Gene Ontology: succinate-CoA ligase (ADP-forming) activity (GO:0004775); tricarboxylic acid cycle (GO:0006099); succinyl-CoA catabolic process (GO:1901289); succinate-CoA ligase complex (ADP-forming) (GO:0009361); mitochondrion (GO:0005739); ATP binding (GO:0005524)

Components:
1. magnesium(2+) (CHEBI:18420)
2. LSC2 (Succinate--CoA ligase [ADP-forming] subunit beta, mitochondrial, UniProt P53312)
3. LSC1 (Succinate--CoA ligase [ADP-forming] subunit alpha, mitochondrial, UniProt P53598)

EC: 6.2.1.5
Rhea reactions: RHEA:17661
Evidence: biological system reconstruction evidence based on inference from background scientific knowledge used in manual assertion (ECO:0005547)